APOM (apolipoprotein M)
Signalling relations curated in SPIKE. Organism: Homo sapiens.

- Interacts with: KLF6 (IP) [PMID 16169070]; ZNHIT6 (Y2H) [PMID 16169070]; HGH1 (Y2H) [PMID 17145710]